MNXR163764: ditrans,polycis-dolichol:NADP+ 2,3-oxidoreductase

Reaction: di-trans,poly-cis-dolichol + NADP(+) = H(+) + ditrans,polycis-polyprenol + NADPH
Mass and charge balanced.
Compounds:
- di-trans,poly-cis-dolichol (MNXM147098; chebi:16091), C25H44O, charge 0, SMILES CC(C)=CCC/C(C)=C/CC/C(C)=C/CC/C(C)=C\CCC(C)CCO
- NADP(+) (MNXM5; chebi:58349), C21H25N7O17P3, charge -3, SMILES NC(=O)C1=CC=C[N+]([C@@H]2O[C@H](COP(=O)([O-])OP(=O)([O-])OC[C@H]3O[C@@H](N4C=NC5=C4N=CN=C5N)[C@H](OP(=O)([O-])[O-])[C@@H]3O)[C@@H](O)[C@H]2O)=C1
- H(+) (MNXM1; mnx:PROTON), H, charge 1, SMILES [H+]
- ditrans,polycis-polyprenol (MNXM732454; chebi:67132), C25H42O, charge 0, SMILES CC(C)=CCC/C(C)=C/CC/C(C)=C/CC/C(C)=C\CC/C(C)=C\CO
- NADPH (MNXM738702; chebi:57783), C21H26N7O17P3, charge -4, SMILES NC(=O)C1=CN([C@@H]2O[C@H](COP(=O)([O-])OP(=O)([O-])OC[C@H]3O[C@@H](N4C=NC5=C4N=CN=C5N)[C@H](OP(=O)([O-])[O-])[C@@H]3O)[C@@H](O)[C@H]2O)C=CC1
EC numbers: 1.3.1.94 (polyprenal reductase)

The same reaction in each source database:
- KEGG R12299 (ditrans,polycis-dolichol:NADP+ 2,3-oxidoreductase): Dolichol + NADP+ <=> Polyprenol + NADPH + H+
